flot2a (ZFIN:ZDB-GENE-020430-3)
GO-CAM causal activity model. Organism: Danio rerio.

Annotated activities:
- flot2a acts causally upstream of or within regulation of epiboly involved in gastrulation with mouth forming second [mutant phenotype: PMID 28225561]
- flot2a acts causally upstream of or within regulation of cell-cell adhesion mediated by cadherin [mutant phenotype: PMID 28225561]
- flot2a has no recorded molecular function [no data found: GO_REF:0000015]